# CHLOROPHYLLIDE_A_BIOSYNTHESIS_I

Organism: Arabidopsis thaliana
Source: PlantGSEA

chlorophyllide a biosynthesis I

Genes (16):
ALB1, CHLI1, CHLI2, CHLM, CRD1, GUN5, HEME1, HEME2, hemf2, HEMG2, LIN2, PCB2, POR C, PORA, PORB, PPOX

Collection: other
